Organism: Thermoplasma volcanium (strain ATCC 51530 / DSM 4299 / JCM 9571 / NBRC 15438 / GSS1)

Sub-pathway: carbamoyl phosphate from bicarbonate
Step 1 of 1: Carbamoyl phosphate synthase small chain, gene carA (TV0816), UniProt Q97AJ4, EC 6.3.5.5
  hydrogencarbonate + L-glutamine + 2 ATP + H2O = carbamoyl phosphate + L-glutamate + 2 ADP + phosphate + 2 H(+) [RHEA:18633]
  L-glutamine + H2O = L-glutamate + NH4(+) [RHEA:15889]
  Function: Small subunit of the glutamine-dependent carbamoyl phosphate synthetase (CPSase). CPSase catalyzes the formation of carbamoyl phosphate from the ammonia moiety of glutamine, carbonate, and phosphate donated by ATP, constituting the first step of 2 biosynthetic pathways, one leading to arginine and/or urea and the other to pyrimidine nucleotides. The small subunit (glutamine amidotransferase) binds and cleaves glutamine to supply the large subunit with the substrate ammonia.
  Evidence for the pathway: by sequence model
Step 1 of 1: Carbamoyl phosphate synthase large chain, gene carB (TV0817), UniProt Q97AJ3, EC 6.3.4.16, 6.3.5.5
  hydrogencarbonate + L-glutamine + 2 ATP + H2O = carbamoyl phosphate + L-glutamate + 2 ADP + phosphate + 2 H(+) [RHEA:18633]
  hydrogencarbonate + NH4(+) + 2 ATP = carbamoyl phosphate + 2 ADP + phosphate + 2 H(+) [RHEA:18029]
  Cofactors: Mg(2+), Mn(2+)
  Evidence for the pathway: by sequence model

Sub-pathway: L-arginine from L-ornithine and carbamoyl phosphate
Step 2 of 3: Argininosuccinate synthase, gene argG (TV0955), UniProt Q97A55, EC 6.3.4.5
  L-citrulline + L-aspartate + ATP = 2-(N(omega)-L-arginino)succinate + AMP + diphosphate + H(+) [RHEA:10932]
  Location: Cytoplasm
  Evidence for the pathway: by sequence model

Pathway: L-arginine biosynthesis (amino-acid biosynthesis) in Thermoplasma volcanium (strain ATCC 51530 / DSM 4299 / JCM 9571 / NBRC 15438 / GSS1).
